UMP biosynthesis via salvage pathway in Shewanella baltica (strain OS223)

Class: Pyrimidine metabolism

Sub-pathway: UMP from uracil
Step 1 of 1: Uracil phosphoribosyltransferase, gene upp (Sbal223_2548), UniProt B8EAL3, EC 2.4.2.9
  UMP + diphosphate = 5-phospho-alpha-D-ribose 1-diphosphate + uracil [RHEA:13017]
  Cofactors: Mg(2+)
  Regulation: Allosterically activated by GTP.
  Function: Catalyzes the conversion of uracil and 5-phospho-alpha-D-ribose 1-diphosphate (PRPP) to UMP and diphosphate.
  Evidence for the pathway: by sequence model

Sub-pathway: UMP from uridine
Step 1 of 1: Uridine kinase, gene udk (Sbal223_1888), UniProt B8E960, EC 2.7.1.48
  uridine + ATP = UMP + ADP + H(+) [RHEA:16825]
  cytidine + ATP = CMP + ADP + H(+) [RHEA:24674]
  Location: Cytoplasm
  Evidence for the pathway: by sequence model
